Lep
Organism: Mus musculus
Protein name: Leptin

Receptors in cell-cell communication lists:
1. Lepr (Leptin receptor): listed by Baccin 2020, CellChatDB v2, CellTalkDB, ConnectomeDB2025, LIANA mouse consensus, NicheNet v1, OmniPath ligrecextra, Skelly 2018; LEP signalling; secreted signaling; KEGG: mmu04080; stimulation; GrowthFactor; secreted ligand; curators' verdict: not expressed; PMID 9344648, 37002197, 9463481, 8608603, 12226096, 9207021, 33961781, 9218470, 36959263, 22405007, 9786864, 23331499
2. Lrp2 (Low-density lipoprotein receptor-related protein 2): listed by Cain 2020, CellTalkDB, ConnectomeDB2025, LIANA mouse consensus, Skelly 2018; inferred from the human pair; PMID 15131016
3. Leprot (Leptin receptor gene-related protein): listed by Cain 2020, CellTalkDB, Yuzwa 2016; PMID 25063754
4. Cd33 (Myeloid cell surface antigen CD33): listed by Yuzwa 2016
5. Islr2 (Immunoglobulin superfamily containing leucine-rich repeat protein 2): listed by LIANA mouse consensus
6. Siglech: listed by NicheNet v1; predicted